Proposed metabolic pathway for BE production within Clostridium sp
The draft genome sequence of Clostridium sp. strain CT7, an isolate capable of producing butanol but not acetone and 1,3-propanediol from crude glycerol. Jiasheng Lu, et al. 3 Biotech. 2019 Feb;9(2):63. PMC6361031, F1

Proposed metabolic pathway for BE production within Clostridium sp. CT7. Dotted arrows indicate the deletion of the pathway
